Tretinoin (part 6 of 10)
Mus musculus, Comparative Toxicogenomics Database, MeSH D014212

- [mono-(2-ethylhexyl)phthalate co-treated with Tretinoin] results in decreased expression of LIN7B mRNA (PMID 36189433)
- [mono-(2-ethylhexyl)phthalate co-treated with Tretinoin] results in decreased expression of LIPH mRNA (PMID 36189433)
- [mono-(2-ethylhexyl)phthalate co-treated with Tretinoin] results in decreased expression of LMCD1 mRNA (PMID 36189433)
- [bisphenol F co-treated with Tretinoin] results in decreased expression of LMO7 mRNA (PMID 30951980)
- [bisphenol F co-treated with Tretinoin] results in decreased expression of LMOD1 mRNA (PMID 30951980)
- [mono-(2-ethylhexyl)phthalate co-treated with Tretinoin] results in increased expression of LMX1B mRNA (PMID 36189433)
- [bisphenol A co-treated with Tretinoin] results in decreased expression of LOX mRNA (PMID 30951980)
- [bisphenol F co-treated with Tretinoin] results in decreased expression of LOX mRNA (PMID 30951980)
- [bisphenol S co-treated with Tretinoin] results in decreased expression of LOX mRNA (PMID 30951980)
- [bisphenol A co-treated with Tretinoin] results in decreased expression of LOXL1 mRNA (PMID 30951980)
- [bisphenol F co-treated with Tretinoin] results in decreased expression of LOXL1 mRNA (PMID 30951980)
- [bisphenol S co-treated with Tretinoin] results in decreased expression of LOXL1 mRNA (PMID 30951980)
- [bisphenol A co-treated with Tretinoin] results in decreased expression of LOXL2 mRNA (PMID 30951980)
- [bisphenol F co-treated with Tretinoin] results in decreased expression of LOXL2 mRNA (PMID 30951980)
- [bisphenol S co-treated with Tretinoin] results in decreased expression of LOXL2 mRNA (PMID 30951980)
- [mono-(2-ethylhexyl)phthalate co-treated with Tretinoin] results in increased expression of LPAR3 mRNA (PMID 36189433)
- [mono-(2-ethylhexyl)phthalate co-treated with Tretinoin] results in decreased expression of LPCAT2 mRNA (PMID 36189433)
- Troglitazone inhibits the reaction [Tretinoin results in decreased expression of LPL mRNA] (PMID 16368784)
- [mono-(2-ethylhexyl)phthalate co-treated with Tretinoin] results in increased expression of LRAT mRNA (PMID 36189433)
- [bisphenol F co-treated with Tretinoin] results in decreased expression of LRIG3 mRNA (PMID 30951980)
- [bisphenol A co-treated with Tretinoin] results in decreased expression of LRRC15 mRNA (PMID 30951980)
- [bisphenol F co-treated with Tretinoin] results in decreased expression of LRRC15 mRNA (PMID 30951980)
- [bisphenol F co-treated with Tretinoin] results in decreased expression of LRRC17 mRNA (PMID 30951980)
- [bisphenol S co-treated with Tretinoin] results in decreased expression of LRRC17 mRNA (PMID 30951980)
- [mono-(2-ethylhexyl)phthalate co-treated with Tretinoin] results in decreased expression of LRRC18 mRNA (PMID 36189433)
- [mono-(2-ethylhexyl)phthalate co-treated with Tretinoin] results in increased expression of LRRC32 mRNA (PMID 36189433)
- [mono-(2-ethylhexyl)phthalate co-treated with Tretinoin] results in decreased expression of LRRC36 mRNA (PMID 36189433)
- [mono-(2-ethylhexyl)phthalate co-treated with Tretinoin] results in decreased expression of LRRC3B mRNA (PMID 36189433)
- [mono-(2-ethylhexyl)phthalate co-treated with Tretinoin] results in decreased expression of LRRC4 mRNA (PMID 36189433)
- [mono-(2-ethylhexyl)phthalate co-treated with Tretinoin] results in decreased expression of LRRC4B mRNA (PMID 36189433)
- [mono-(2-ethylhexyl)phthalate co-treated with Tretinoin] results in decreased expression of LRRC75B mRNA (PMID 36189433)
- [bisphenol A co-treated with Tretinoin] results in decreased expression of LRRK1 mRNA (PMID 30951980)
- [bisphenol F co-treated with Tretinoin] results in decreased expression of LRRK1 mRNA (PMID 30951980)
- [bisphenol S co-treated with Tretinoin] results in decreased expression of LRRK1 mRNA (PMID 30951980)
- [mono-(2-ethylhexyl)phthalate co-treated with Tretinoin] results in decreased expression of LRRN1 mRNA (PMID 36189433)
- [mono-(2-ethylhexyl)phthalate co-treated with Tretinoin] results in decreased expression of LRRN3 mRNA (PMID 36189433)
- [mono-(2-ethylhexyl)phthalate co-treated with Tretinoin] results in decreased expression of LRRTM3 mRNA (PMID 36189433)
- [bisphenol F co-treated with Tretinoin] results in decreased expression of LSP1 mRNA (PMID 30951980)
- [bisphenol F co-treated with Tretinoin] results in decreased expression of LSR mRNA (PMID 30951980)
- [bisphenol A co-treated with Tretinoin] results in decreased expression of LTBP1 mRNA (PMID 30951980)
- [bisphenol F co-treated with Tretinoin] results in decreased expression of LTBP1 mRNA (PMID 30951980)
- [bisphenol S co-treated with Tretinoin] results in decreased expression of LTBP1 mRNA (PMID 30951980)
- [mono-(2-ethylhexyl)phthalate co-treated with Tretinoin] results in decreased expression of LTBP2 mRNA (PMID 36189433)
- [bisphenol S co-treated with Tretinoin] results in decreased expression of LUZP4 mRNA (PMID 30951980)
- [mono-(2-ethylhexyl)phthalate co-treated with Tretinoin] results in increased expression of LY6A mRNA (PMID 36189433)
- [mono-(2-ethylhexyl)phthalate co-treated with Tretinoin] results in increased expression of LY6C1 mRNA (PMID 36189433)
- [mono-(2-ethylhexyl)phthalate co-treated with Tretinoin] results in decreased expression of LY6G6E mRNA (PMID 36189433)
- [mono-(2-ethylhexyl)phthalate co-treated with Tretinoin] results in increased expression of M1AP mRNA (PMID 36189433)
- [mono-(2-ethylhexyl)phthalate co-treated with Tretinoin] results in decreased expression of MAB21L3 mRNA (PMID 36189433)
- [bisphenol F co-treated with Tretinoin] results in decreased expression of MACC1 mRNA (PMID 30951980)
- [bisphenol S co-treated with Tretinoin] results in decreased expression of MACC1 mRNA (PMID 30951980)
- [mono-(2-ethylhexyl)phthalate co-treated with Tretinoin] results in decreased expression of MAFA mRNA (PMID 36189433)
- [mono-(2-ethylhexyl)phthalate co-treated with Tretinoin] results in decreased expression of MAG mRNA (PMID 36189433)
- [mono-(2-ethylhexyl)phthalate co-treated with Tretinoin] results in increased expression of MAGEA10 mRNA (PMID 36189433)
- [mono-(2-ethylhexyl)phthalate co-treated with Tretinoin] results in increased expression of MAGEA14 mRNA (PMID 36189433)
- [mono-(2-ethylhexyl)phthalate co-treated with Tretinoin] results in increased expression of MAGEA5 mRNA (PMID 36189433)
- [mono-(2-ethylhexyl)phthalate co-treated with Tretinoin] results in increased expression of MAGEA9 mRNA (PMID 36189433)
- [mono-(2-ethylhexyl)phthalate co-treated with Tretinoin] results in increased expression of MAGEB17-PS mRNA (PMID 36189433)
- [mono-(2-ethylhexyl)phthalate co-treated with Tretinoin] results in increased expression of MAJIN mRNA (PMID 36189433)
- [bisphenol A co-treated with Tretinoin] results in decreased expression of MAL2 mRNA (PMID 30951980)
- [bisphenol F co-treated with Tretinoin] results in decreased expression of MAL2 mRNA (PMID 30951980)
- [bisphenol S co-treated with Tretinoin] results in decreased expression of MAL2 mRNA (PMID 30951980)
- [mono-(2-ethylhexyl)phthalate co-treated with Tretinoin] results in decreased expression of MAMSTR mRNA (PMID 36189433)
- [bisphenol F co-treated with Tretinoin] results in decreased expression of MAN1A mRNA (PMID 30951980)
- [bisphenol A co-treated with Tretinoin] results in decreased expression of MAN2A1 mRNA (PMID 30951980)
- [bisphenol F co-treated with Tretinoin] results in decreased expression of MAN2A1 mRNA (PMID 30951980)
- [mono-(2-ethylhexyl)phthalate co-treated with Tretinoin] results in decreased expression of MAOB mRNA (PMID 36189433)
- 2,4,5,2',4',5'-hexachlorobiphenyl promotes the reaction [Tretinoin results in increased expression of MAP2 protein] (PMID 34627992)
- 3,3'-dichlorobiphenyl promotes the reaction [Tretinoin results in increased expression of MAP2 protein] (PMID 34627992)
- [mono-(2-ethylhexyl)phthalate co-treated with Tretinoin] results in decreased expression of MAP2 mRNA (PMID 36189433)
- Tetrachlorodibenzodioxin inhibits the reaction [Tretinoin results in increased expression of MAP2 mRNA] (PMID 34627992)
- [mono-(2-ethylhexyl)phthalate co-treated with Tretinoin] results in increased expression of MAP3K13 mRNA (PMID 36189433)
- [mono-(2-ethylhexyl)phthalate co-treated with Tretinoin] results in increased expression of MAP7D3 mRNA (PMID 36189433)
- U 0126 inhibits the reaction [Tretinoin results in increased phosphorylation of MAPK1 protein] (PMID 17026715)
- [mono-(2-ethylhexyl)phthalate co-treated with Tretinoin] results in decreased expression of MAPK11 mRNA (PMID 36189433)
- Imatinib Mesylate inhibits the reaction [Tretinoin results in increased phosphorylation of MAPK14 protein] (PMID 12032135)
- Tretinoin results in increased phosphorylation of and results in increased activity of MAPK14 protein (PMID 12032135)
- Wortmannin promotes the reaction [Tretinoin results in increased phosphorylation of MAPK14 protein] (PMID 12032135)
- U 0126 inhibits the reaction [Tretinoin results in increased phosphorylation of MAPK3 protein] (PMID 17026715)
- [mono-(2-ethylhexyl)phthalate co-treated with Tretinoin] results in decreased expression of MAPK4 mRNA (PMID 36189433)
- pyrazolanthrone inhibits the reaction [Tretinoin results in increased activity of MAPK8 protein] (PMID 21626648)
- SPAG9 protein promotes the reaction [Tretinoin results in increased phosphorylation of MAPK8 protein] (PMID 16619266)
- [mono-(2-ethylhexyl)phthalate co-treated with Tretinoin] results in decreased expression of MARCH1 mRNA (PMID 36189433)
- [bisphenol F co-treated with Tretinoin] results in decreased expression of MARCKSL1-PS4 mRNA (PMID 30951980)
- [mono-(2-ethylhexyl)phthalate co-treated with Tretinoin] results in decreased expression of MARVELD2 mRNA (PMID 36189433)
- [mono-(2-ethylhexyl)phthalate co-treated with Tretinoin] results in decreased expression of MASP1 mRNA (PMID 36189433)
- [bisphenol A co-treated with Tretinoin] results in decreased expression of MATN2 mRNA (PMID 30951980)
- [bisphenol S co-treated with Tretinoin] results in decreased expression of MATN2 mRNA (PMID 30951980)
- [mono-(2-ethylhexyl)phthalate co-treated with Tretinoin] results in decreased expression of MATN4 mRNA (PMID 36189433)
- [mono-(2-ethylhexyl)phthalate co-treated with Tretinoin] results in decreased expression of MB mRNA (PMID 36189433)
- [20-hydroxycholesterol co-treated with Tretinoin co-treated with 8-Bromo Cyclic Adenosine Monophosphate] promotes the reaction [NR5A1 protein binds to MC2R promoter] (PMID 21610156)
- [mono-(2-ethylhexyl)phthalate co-treated with Tretinoin] results in increased expression of MCF2 mRNA (PMID 36189433)
- [mono-(2-ethylhexyl)phthalate co-treated with Tretinoin] results in decreased expression of MDGA1 mRNA (PMID 36189433)
- [mono-(2-ethylhexyl)phthalate co-treated with Tretinoin] results in decreased expression of ME3 mRNA (PMID 36189433)
- MED1 protein affects the reaction [Tretinoin results in increased expression of RARB mRNA alternative form] (PMID 16723356)
- MED1 protein affects the susceptibility to Tretinoin (PMID 16723356)
- [bisphenol A co-treated with Tretinoin] results in increased expression of MEG3 mRNA (PMID 30951980)
- MEG3 protein affects the reaction [Tretinoin results in increased expression of RARA protein] (PMID 40024514)
- MEG3 protein affects the susceptibility to Tretinoin (PMID 40024514)
- [MEG3 protein affects the susceptibility to Tretinoin] which affects the expression of NONO protein (PMID 40024514)
- [Tretinoin co-treated with Tetrachlorodibenzodioxin] results in increased expression of MEG3 mRNA (PMID 40024514)
- Tretinoin promotes the reaction [MEG3 protein binds to TGFBR1 protein] (PMID 37866657)
- Tretinoin promotes the reaction [SMAD2 protein binds to MEG3 mRNA] (PMID 33493612)
- [mono-(2-ethylhexyl)phthalate co-treated with Tretinoin] results in increased expression of MEGF11 mRNA (PMID 36189433)
- [mono-(2-ethylhexyl)phthalate co-treated with Tretinoin] results in increased expression of MEI1 mRNA (PMID 36189433)
- [mono-(2-ethylhexyl)phthalate co-treated with Tretinoin] results in increased expression of MEI4 mRNA (PMID 36189433)
- [mono-(2-ethylhexyl)phthalate co-treated with Tretinoin] results in increased expression of MEIOC mRNA (PMID 36189433)
- [mono-(2-ethylhexyl)phthalate co-treated with Tretinoin] results in decreased expression of MEP1B mRNA (PMID 36189433)
- [mono-(2-ethylhexyl)phthalate co-treated with Tretinoin] results in increased expression of MESP2 mRNA (PMID 36189433)
- [mono-(2-ethylhexyl)phthalate co-treated with Tretinoin] results in increased expression of MEST mRNA (PMID 36189433)
- [bisphenol S co-treated with Tretinoin] results in decreased expression of METRN mRNA (PMID 30951980)
- [mono-(2-ethylhexyl)phthalate co-treated with Tretinoin] results in increased expression of METTL24 mRNA (PMID 36189433)
- [mono-(2-ethylhexyl)phthalate co-treated with Tretinoin] results in increased expression of MFSD13A mRNA (PMID 36189433)
- [mono-(2-ethylhexyl)phthalate co-treated with Tretinoin] results in decreased expression of MGAT4C mRNA (PMID 36189433)
- [mono-(2-ethylhexyl)phthalate co-treated with Tretinoin] results in increased expression of MGLL mRNA (PMID 36189433)
- [bisphenol S co-treated with Tretinoin] results in decreased expression of MGP mRNA (PMID 30951980)
- [bisphenol S co-treated with Tretinoin] results in decreased expression of MGST3 mRNA (PMID 30951980)
- [bisphenol A co-treated with Tretinoin] results in increased expression of MIAT mRNA (PMID 30951980)
- [mono-(2-ethylhexyl)phthalate co-treated with Tretinoin] results in decreased expression of MICAL2 mRNA (PMID 36189433)
- [bisphenol A co-treated with Tretinoin] results in decreased expression of MIF mRNA (PMID 30951980)
- [bisphenol S co-treated with Tretinoin] results in decreased expression of MIF mRNA (PMID 30951980)
- [mono-(2-ethylhexyl)phthalate co-treated with Tretinoin] results in decreased expression of MINAR1 mRNA (PMID 36189433)
- [mono-(2-ethylhexyl)phthalate co-treated with Tretinoin] results in decreased expression of MIOX mRNA (PMID 36189433)
- [bisphenol A co-treated with Tretinoin] results in increased expression of MIR124A-1HG mRNA (PMID 30951980)
- [bisphenol F co-treated with Tretinoin] results in decreased expression of MIR124A-1HG mRNA (PMID 30951980)
- [mono-(2-ethylhexyl)phthalate co-treated with Tretinoin] results in decreased expression of MIR208B mRNA (PMID 36189433)
- [mono-(2-ethylhexyl)phthalate co-treated with Tretinoin] results in decreased expression of MIR670HG mRNA (PMID 36189433)
- [bisphenol A co-treated with Tretinoin] affects the expression of MIR686 mRNA (PMID 30951980)
- [bisphenol F co-treated with Tretinoin] results in increased expression of MIR686 mRNA (PMID 30951980)
- [bisphenol S co-treated with Tretinoin] results in increased expression of MIR686 mRNA (PMID 30951980)
- [bisphenol A co-treated with Tretinoin] results in decreased expression of MIR8114 mRNA (PMID 30951980)
- [bisphenol F co-treated with Tretinoin] results in decreased expression of MIR8114 mRNA (PMID 30951980)
- [bisphenol S co-treated with Tretinoin] results in decreased expression of MIR8114 mRNA (PMID 30951980)
- [bisphenol F co-treated with Tretinoin] results in decreased expression of MIR9-3HG mRNA (PMID 30951980)
- [bisphenol F co-treated with Tretinoin] results in decreased expression of MIRA mRNA (PMID 30951980)
- [mono-(2-ethylhexyl)phthalate co-treated with Tretinoin] results in increased expression of MISP3 mRNA (PMID 36189433)
- [mono-(2-ethylhexyl)phthalate co-treated with Tretinoin] results in decreased expression of MLANA mRNA (PMID 36189433)
- Cycloheximide inhibits the reaction [Tretinoin results in increased expression of MMP13 mRNA] (PMID 16350840)
- [bisphenol F co-treated with Tretinoin] results in decreased expression of MMP14 mRNA (PMID 30951980)
- [mono-(2-ethylhexyl)phthalate co-treated with Tretinoin] results in increased expression of MMP15 mRNA (PMID 36189433)
- [bisphenol A co-treated with Tretinoin] results in decreased expression of MMP2 mRNA (PMID 30951980)
- [bisphenol F co-treated with Tretinoin] results in decreased expression of MMP2 mRNA (PMID 30951980)
- [bisphenol S co-treated with Tretinoin] results in decreased expression of MMP2 mRNA (PMID 30951980)
- [bisphenol A co-treated with Tretinoin] results in decreased expression of MMP23 mRNA (PMID 30951980)
- [bisphenol F co-treated with Tretinoin] results in decreased expression of MMP23 mRNA (PMID 30951980)
- [mono-(2-ethylhexyl)phthalate co-treated with Tretinoin] results in decreased expression of MNDAL mRNA (PMID 36189433)
- [bisphenol A co-treated with Tretinoin] results in increased expression of MOAP1 mRNA (PMID 30951980)
- [bisphenol F co-treated with Tretinoin] results in increased expression of MOAP1 mRNA (PMID 30951980)
- [mono-(2-ethylhexyl)phthalate co-treated with Tretinoin] results in increased expression of MOBP mRNA (PMID 36189433)
- [mono-(2-ethylhexyl)phthalate co-treated with Tretinoin] results in increased expression of MOXD1 mRNA (PMID 36189433)
- [mono-(2-ethylhexyl)phthalate co-treated with Tretinoin] results in increased expression of MPP6 mRNA (PMID 36189433)
- [bisphenol F co-treated with Tretinoin] results in decreased expression of MPZL2 mRNA (PMID 30951980)
- [mono-(2-ethylhexyl)phthalate co-treated with Tretinoin] results in increased expression of MPZL2 mRNA (PMID 36189433)
- [mono-(2-ethylhexyl)phthalate co-treated with Tretinoin] results in decreased expression of MRAP2 mRNA (PMID 36189433)
- [mono-(2-ethylhexyl)phthalate co-treated with Tretinoin] results in decreased expression of MROH5 mRNA (PMID 36189433)
- [bisphenol S co-treated with Tretinoin] results in decreased expression of MRPS24 mRNA (PMID 30951980)
- [mono-(2-ethylhexyl)phthalate co-treated with Tretinoin] results in decreased expression of MS4A4A mRNA (PMID 36189433)
- [mono-(2-ethylhexyl)phthalate co-treated with Tretinoin] results in decreased expression of MSC mRNA (PMID 36189433)
- [bisphenol F co-treated with Tretinoin] results in decreased expression of MSRB3 mRNA (PMID 30951980)
- [bisphenol A co-treated with Tretinoin] results in decreased expression of MT1 mRNA (PMID 30951980)
- [bisphenol F co-treated with Tretinoin] results in decreased expression of MT1 mRNA (PMID 30951980)
- [bisphenol S co-treated with Tretinoin] results in decreased expression of MT1 mRNA (PMID 30951980)
- [mono-(2-ethylhexyl)phthalate co-treated with Tretinoin] results in increased expression of MT3 mRNA (PMID 36189433)
- [mono-(2-ethylhexyl)phthalate co-treated with Tretinoin] results in increased expression of MUC1 mRNA (PMID 36189433)
- [mono-(2-ethylhexyl)phthalate co-treated with Tretinoin] results in decreased expression of MUC13 mRNA (PMID 36189433)
- [mono-(2-ethylhexyl)phthalate co-treated with Tretinoin] results in increased expression of MUC4 mRNA (PMID 36189433)
- [mono-(2-ethylhexyl)phthalate co-treated with Tretinoin] results in decreased expression of MUG2 mRNA (PMID 36189433)
- [mono-(2-ethylhexyl)phthalate co-treated with Tretinoin] results in decreased expression of MUG3-PS mRNA (PMID 36189433)
- [mono-(2-ethylhexyl)phthalate co-treated with Tretinoin] results in increased expression of MVD mRNA (PMID 36189433)
- [mono-(2-ethylhexyl)phthalate co-treated with Tretinoin] results in decreased expression of MX2 mRNA (PMID 36189433)
- [mono-(2-ethylhexyl)phthalate co-treated with Tretinoin] results in increased expression of MYBPHL mRNA (PMID 36189433)
- NR2C1 protein affects the reaction [Tretinoin results in increased expression of MYC protein] (PMID 17389641)
- [mono-(2-ethylhexyl)phthalate co-treated with Tretinoin] results in increased expression of MYCBPAP mRNA (PMID 36189433)
- [mono-(2-ethylhexyl)phthalate co-treated with Tretinoin] results in decreased expression of MYH1 mRNA (PMID 36189433)
- [bisphenol A co-treated with Tretinoin] results in decreased expression of MYH11 mRNA (PMID 30951980)
- [bisphenol F co-treated with Tretinoin] results in decreased expression of MYH11 mRNA (PMID 30951980)
- [mono-(2-ethylhexyl)phthalate co-treated with Tretinoin] results in decreased expression of MYH8 mRNA (PMID 36189433)
- [bisphenol F co-treated with Tretinoin] results in decreased expression of MYH9 mRNA (PMID 30951980)
- [bisphenol A co-treated with Tretinoin] results in decreased expression of MYL9 mRNA (PMID 30951980)
- [bisphenol F co-treated with Tretinoin] results in decreased expression of MYL9 mRNA (PMID 30951980)
- [mono-(2-ethylhexyl)phthalate co-treated with Tretinoin] results in decreased expression of MYLK2 mRNA (PMID 36189433)
- [mono-(2-ethylhexyl)phthalate co-treated with Tretinoin] results in increased expression of MYLK3 mRNA (PMID 36189433)
- [mono-(2-ethylhexyl)phthalate co-treated with Tretinoin] results in increased expression of MYO7B mRNA (PMID 36189433)
- [bisphenol A co-treated with Tretinoin] results in decreased expression of MYOF mRNA (PMID 30951980)
- [bisphenol F co-treated with Tretinoin] results in decreased expression of MYOF mRNA (PMID 30951980)
- [mono-(2-ethylhexyl)phthalate co-treated with Tretinoin] results in decreased expression of MYOF mRNA (PMID 36189433)
- [mono-(2-ethylhexyl)phthalate co-treated with Tretinoin] results in increased expression of MYOZ2 mRNA (PMID 36189433)
- [mono-(2-ethylhexyl)phthalate co-treated with Tretinoin] results in increased expression of MYRIP mRNA (PMID 36189433)
- [mono-(2-ethylhexyl)phthalate co-treated with Tretinoin] results in decreased expression of NA mRNA (PMID 36189433)
- [mono-(2-ethylhexyl)phthalate co-treated with Tretinoin] results in increased expression of NA mRNA (PMID 36189433)
- [mono-(2-ethylhexyl)phthalate co-treated with Tretinoin] results in increased expression of NAA11 mRNA (PMID 36189433)
- [mono-(2-ethylhexyl)phthalate co-treated with Tretinoin] results in increased expression of NAAA mRNA (PMID 36189433)
- [mono-(2-ethylhexyl)phthalate co-treated with Tretinoin] results in increased expression of NAGS mRNA (PMID 36189433)
- [bisphenol S co-treated with Tretinoin] results in decreased expression of NAIP5 mRNA (PMID 30951980)
- NR6A1 protein affects the reaction [Tretinoin results in decreased expression of NANOG mRNA] (PMID 16166633)
- [mono-(2-ethylhexyl)phthalate co-treated with Tretinoin] results in decreased expression of NANOS2 mRNA (PMID 36189433)
- [mono-(2-ethylhexyl)phthalate co-treated with Tretinoin] results in decreased expression of NANOS3 mRNA (PMID 36189433)
- NCOA1 protein affects the reaction [Tretinoin results in increased expression of RARB mRNA alternative form] (PMID 16723356)
- NCOA1 protein affects the susceptibility to Tretinoin (PMID 16723356)
- Tretinoin affects the reaction [NCOA2 protein binds to NR2C1 promoter] (PMID 17389641)
- [mono-(2-ethylhexyl)phthalate co-treated with Tretinoin] results in increased expression of NCOA3 mRNA (PMID 36189433)
- [mono-(2-ethylhexyl)phthalate co-treated with Tretinoin] results in increased expression of NCOA4 mRNA (PMID 36189433)
- [mono-(2-ethylhexyl)phthalate co-treated with Tretinoin] results in decreased expression of NDNF mRNA (PMID 36189433)
- [mono-(2-ethylhexyl)phthalate co-treated with Tretinoin] results in decreased expression of NDP mRNA (PMID 36189433)
- [mono-(2-ethylhexyl)phthalate co-treated with Tretinoin] results in increased expression of NDUFB11B mRNA (PMID 36189433)
- [mono-(2-ethylhexyl)phthalate co-treated with Tretinoin] results in decreased expression of NEB mRNA (PMID 36189433)
- [mono-(2-ethylhexyl)phthalate co-treated with Tretinoin] results in decreased expression of NECTIN4 mRNA (PMID 36189433)
- 3,3'-dichlorobiphenyl affects the reaction [Tretinoin affects the expression of NEU3 mRNA] (PMID 34627992)
- [mono-(2-ethylhexyl)phthalate co-treated with Tretinoin] results in increased expression of NEU3 mRNA (PMID 36189433)
- [mono-(2-ethylhexyl)phthalate co-treated with Tretinoin] results in increased expression of NEURL3 mRNA (PMID 36189433)
- Ro 41-5253 inhibits the reaction [Tretinoin inhibits the reaction [TNFSF11 protein results in increased expression of NFATC1 protein]] (PMID 17291456)
- Tretinoin inhibits the reaction [TNFSF11 protein results in increased expression of NFATC1 protein] (PMID 17291456)
- Tretinoin inhibits the reaction [ginsenoside Rg1 inhibits the reaction [Carbon Tetrachloride results in decreased expression of NFE2L2 protein]] (PMID 29964319)
- Tretinoin inhibits the reaction [Hydrogen Peroxide results in increased expression of NFE2L2 protein] (PMID 22308036)
- Tretinoin promotes the reaction [Carbon Tetrachloride results in decreased expression of NFE2L2 protein] (PMID 29964319)
- [bisphenol F co-treated with Tretinoin] results in decreased expression of NFIB mRNA (PMID 30951980)
- [bisphenol F co-treated with Tretinoin] results in decreased expression of NFIX mRNA (PMID 30951980)
- [bisphenol F co-treated with Tretinoin] results in decreased expression of NGF mRNA (PMID 30951980)
- [mono-(2-ethylhexyl)phthalate co-treated with Tretinoin] results in increased expression of NGF mRNA (PMID 36189433)
- [bisphenol F co-treated with Tretinoin] results in decreased expression of NID1 mRNA (PMID 30951980)
- [mono-(2-ethylhexyl)phthalate co-treated with Tretinoin] results in increased expression of NKAIN2 mRNA (PMID 36189433)
- [bisphenol S co-treated with Tretinoin] results in increased expression of NKX1-2 mRNA (PMID 30951980)
- [Tretinoin co-treated with SHH protein] results in increased expression of NKX2-2 protein (PMID 15996115)
- [mono-(2-ethylhexyl)phthalate co-treated with Tretinoin] results in increased expression of NKX2-4 mRNA (PMID 36189433)
- [bisphenol F co-treated with Tretinoin] results in increased expression of NKX6-3 mRNA (PMID 30951980)
- [bisphenol S co-treated with Tretinoin] results in increased expression of NKX6-3 mRNA (PMID 30951980)
- [mono-(2-ethylhexyl)phthalate co-treated with Tretinoin] results in decreased expression of NLGN3 mRNA (PMID 36189433)
- [mono-(2-ethylhexyl)phthalate co-treated with Tretinoin] results in decreased expression of NLRP12 mRNA (PMID 36189433)
- [mono-(2-ethylhexyl)phthalate co-treated with Tretinoin] results in decreased expression of NLRP6 mRNA (PMID 36189433)
- [mono-(2-ethylhexyl)phthalate co-treated with Tretinoin] results in decreased expression of NME8 mRNA (PMID 36189433)
- [mono-(2-ethylhexyl)phthalate co-treated with Tretinoin] results in decreased expression of NOS1 mRNA (PMID 36189433)
- [mono-(2-ethylhexyl)phthalate co-treated with Tretinoin] results in increased expression of NPBWR1 mRNA (PMID 36189433)
- [mono-(2-ethylhexyl)phthalate co-treated with Tretinoin] results in decreased expression of NPHS1 mRNA (PMID 36189433)
- [mono-(2-ethylhexyl)phthalate co-treated with Tretinoin] results in decreased expression of NPHS1OS mRNA (PMID 36189433)
- [bisphenol F co-treated with Tretinoin] results in decreased expression of NPNT mRNA (PMID 30951980)
- [bisphenol F co-treated with Tretinoin] results in decreased expression of NPPB mRNA (PMID 30951980)
- [bisphenol A co-treated with Tretinoin] results in decreased expression of NPR3 mRNA (PMID 30951980)
- [bisphenol F co-treated with Tretinoin] results in decreased expression of NPR3 mRNA (PMID 30951980)
- [bisphenol S co-treated with Tretinoin] results in decreased expression of NPR3 mRNA (PMID 30951980)
- [bisphenol F co-treated with Tretinoin] results in decreased expression of NPTXR mRNA (PMID 30951980)
- [mono-(2-ethylhexyl)phthalate co-treated with Tretinoin] results in decreased expression of NPY2R mRNA (PMID 36189433)
- Tretinoin inhibits the reaction [ginsenoside Rg1 inhibits the reaction [Carbon Tetrachloride results in decreased expression of NQO1 mRNA]] (PMID 29964319)
